glycine biosynthesis I

Organisms with evidence: Arabidopsis thaliana
Source: PlantCyc 17.0

Reaction steps:
1. L-serine + a tetrahydrofolate <=> glycine + a 5,10-methylenetetrahydrofolate + H2O (EC 2.1.2.1; GLYOHMETRANS-RXN)
   enzyme: serine hydroxymethyltransferase [Arabidopsis thaliana], gene not recorded; located in mitochondrion; evidence: PMID 2201683, 1536856, 11087421, 8480361, 15888445. Note: A mutant of the serine hydroxymethyltransferase has been reported in Arabidopsis and later mapped to AT4G37930, but several potential homologs of this enzyme are reported for Arabidopsis (see Gene-Reaction schematic below). Serine hydroxymethyltransferase (SHMT) catalyzes the reversible conversion of 5,10-methylene-tetrahydrofolate and glycine to form serine and tetrahydrofolate. It was demonstrated that this enzyme possesses a second catalytic activity converting 5,10-methenyl-tetrahydrofolate to 5-formyl-tetrahydrofolate in the presence of glycine as shown for isolated SHMT from rabbit liver and E. coli. The SHMT prefers polyglutamylated substrates (Km = 40 uM) to monoglutamylated substrates (140 uM). This enzyme is thought to be the main catalyst for 5-formyl-tetrahydrofolate (5-CHO-THF) formation in plants as well but a spontaneous hydrolysis of 5,10-methenyl-tetrahydrofolate to 5-CHO-THF may also occur. The role of 5-CHO-THF in the C1-metabolism still remains to be solved. 5-CHO-THF is the most stable natural folate and the only one that does not serve as a cofactor in one-carbon metabolism. Instead, 5-CHO-THF is a potent inhibitor of SHMT and most other folatedependent enzymes in vitro and thought to be regulated by 5-formyltetrahydrofolate cycloligase during photorespiration.
   enzyme: serine hydroxymethyltransferase [Arabidopsis thaliana], encoded by AT4G37930; evidence: PMID 16661733, 15659103, 2201683, 1536856, 8480361, 15888445. Note: A mutant of the serine hydroxymethyltransferase (originally called stm and later renamed shmt1 and shm1 [PMID 10806255]) has been reported in Arabidopsis [PMID 16661733] and later mapped to AT4G37930. Several potential homologs of this enzyme are reported for Arabidopsis (see Gene-Reaction schematic below). Serine hydroxymethyltransferase (SHMT) catalyzes the reversible conversion of 5,10-methylene-tetrahydrofolate and glycine to form serine and tetrahydrofolate. It was demonstrated that this enzyme possesses a second catalytic activity converting 5,10-methenyl-tetrahydrofolate to 5-formyl-tetrahydrofolate in the presence of glycine as shown for isolated SHMT from rabbit liver and E. coli. The SHMT prefers polyglutamylated substrates (Km = 40 uM) to monoglutamylated substrates (140 uM). This enzyme is thought to be the main catalyst for 5-formyl-tetrahydrofolate (5-CHO-THF) formation in plants as well but a spontaneous hydrolysis of 5,10-methenyl-tetrahydrofolate to 5-CHO-THF may also occur [PMID 11087421, 15888445]. The role of 5-CHO-THF in the C1-metabolism still remains to be solved. 5-CHO-THF is the most stable natural folate and the only one that does not serve as a cofactor in one-carbon metabolism. Instead, 5-CHO-THF is a potent inhibitor of SHMT and most other folatedependent enzymes in vitro and thought to be regulated by 5-formyltetrahydrofolate cycloligase during photorespiration.

Genes (1): AT4G37930

Identifier: GLYSYN-PWY
Pathway class: Glycine Biosynthesis
References: PMID 9398220

Summary:
General Background Saccharomyces cerevisiae can biosynthesize glycine via three different pathways. When the cells are grown with glucose as the carbon source, two alternative pathways operate. In one pathway L-threonine aldolase, encoded by GLY1, produces glycine from L-threonine (which is produced from the glycolytic intermediate oxaloacetate) (see glycine biosynthesis IV). In the other pathway glycine is formed from L-serine (a product of 3-phospho-D-glycerate, another glycolytic intermediate) via two serine hydroxymethyltransferases - a cytosolic enzyme (SHMT2) and a mitochondrial enzyme (SHMT1) (see glycine biosynthesis I). The two isoforms are reported to work in opposite directions, depending on the culture conditions [PMID 9398220]. When the cells are grown with a non-fermentable carbon source, such as ethanol and acetate, glycine is produced from glyoxylate, a product of the glyoxylate cycle, by the enzyme alanine--glyoxylate aminotransferase 1 (see glycine biosynthesis III). About This Pathway This single reaction pathway, catalyzed by serine hydroxymethyltransferase, is the major pathway for biosynthesis of glycine in Escherichia coli K-12, and the main source for one carbon units, which are stored in the form of 5,10-methylenetetrahydropteroyl mono-L-glutamate. In Saccharomyces cerevisiae, mitochondrial and cytoplasmic serine hydroxymethyltransferase (SHMT) isozymes are encoded by distinct nuclear genes (SHM1 and SHM2). As in Escherichia coli, SHMT is the major provider of not only glycine, but also of one-carbon units [PMID 9398220]. When yeast was grown on L-serine as the primary one-carbon source, the cytoplasmic isozyme was the main provider of glycine and one-carbon groups for purine synthesis. When grown on glycine, the mitochondrial SHMT was the predominant isozyme catalyzing the synthesis of serine from glycine and one-carbon units. However, when both serine and glycine were present, the mitochondrial SHMT made a significant contribution of one-carbon units, but not glycine, for purine synthesis [PMID 9398220].
